ptprb (ZFIN:ZDB-GENE-101108-3)
GO-CAM causal activity model. Organism: Danio rerio.

Annotated activities:
- ptprb acts causally upstream of or within blood vessel development [PMID 23251467]